Pathway figure: Identification of the molecular subgroups in Alzheimer's disease by transcriptomic data
Paper: Identification of the molecular subgroups in Alzheimer's disease by transcriptomic data. He Li, et al. Front Neurol. 2022;13:901179. PMC9530954, F12
Possible Homo sapiens genes, matched automatically to the figure's text: SLC6A15, HINT1, RBM17, ATP6V0B, PRELP, TAF10, FGF12, ANKRD40, MAPK9, AHNAK, TRIM8, GAB1, METRN, RPL35, SALL1, MKNK2, RPL18, PHF10, BRD7, RAB6B, VPS35, ARPC5L, ATP6V1C1, SYN2, MYLIP, CPM
Possible Mus musculus genes, matched automatically to the figure's text: Slc6a15, Hint1, Rbm17, Atp6v0b, Prelp, Taf10, Fgf12, Ankrd40, Mapk9, Ahnak, Trim8, Gab1, Metrn, Rpl35, Sall1, Mknk2, Rpl18, Phf10, Brd7, Rab6b, Vps35, Arpc5l, Atp6v1c1, Syn2, Mylip, Cpm

Caption: This schematic diagram describes the clinical characteristics, biological significance, and hub genes of three subgroups of AD. Subgroup I showed high CDR, NFT, and NPD, which were closely related to virus infection. Furthermore, subgroup I showed characteristic genes associated with hypoxia factors and angiogenesis factors. Subgroup II, low CDR, NFT, and high NPD, had minor synaptic damage. In subgroup II, spinous dendritic development and synaptic plasticity were upregulated, axonal vesicle transport and synaptic transmission were upregulated, autophagy and phagosome acidification were increased, and postsynaptic membrane transmitter receptors (especially NMDA receptors and AMPA receptors associated with long-term potentiation, post-scaffold protein PSD95) were upregulated, and intracellular signaling was active. Subgroup III presented high CDR, NFT, and NPD, which was similar to familial AD due to PSEN1-specific amplification. Subgroup III showed TGF-beta and active Hippo signaling pathway, self-renewal of neural stem cells, the proliferation of neural progenitor cells, differentiation and activation of glial cells, etc. We speculated that these changes in subgroup III were cross-talk.
